# LTB4R
Type: protein
Organism: Homo sapiens
Identifier: Q15722
Protein name: Leukotriene B4 receptor 1

Curated causal relations that act on it:
leukotriene B4(1-) (small molecule) up-regulates the activity of LTB4R by chemical activation.
  Evidence (PMID 31160049; Homo sapiens, HEK-293A cell; Ligand-GPCR dataset): Here we systematically quantified ligand-induced interactions between 148 GPCRs and all 11 unique G alpha subunit C-termini. For each receptor, we probed chimeric G alpha subunit activation via a transforming growth factor-alpha (TGF alpha) shedding response in HEK293 cells lacking endogenous Gq/11- and G12/13- signaling.   We defined positive coupling if any member of the subfamily scored LogRAi ≥ -1 and negative coupling if all of the members scored LogRAi < -1 (Figure 3A-B). ROC analysis gives AUC = 0.78 (Figure S4A) when considering high-confidence known coupling data and suggested a threshold of LogRAi ≥ -1.0 for defining true couplings.   The score associated to this interaction has a LogRAi ≥ -1.0.

GRK6 (G protein-coupled receptor kinase 6) down-regulates the activity of LTB4R by phosphorylation at Thr308 (VAKLLEGtGSEASST).
  Evidence (PMID 12077128; Chlorocebus aethiops, COS-7 cell): Thr(308) is a major residue involved in GRK6-mediated desensitization of BLT1 signaling.